y branching of actin filaments

Organism: Homo sapiens
Source: BioCarta (as imported by the Pathway Interaction Database) actinypathway

Outcomes:
- lamellipodium assembly: activators (+): ARP2/3/WAVE1-3/HSPC
- lamellipodium assembly: activators (+): ARP2/3/WASP

Steps (the source gives no order; links and order are inferred where one step's product is used by another):

(1)
WASP (WASL) => WASP (WASL) {active}
Catalyst: cdc42 {active}
Leads to: step 2

(2) Complex assembly
WASP (WASL) {active} + ARP2/3 => ARP2/3/WASP
Where:
  ARP2/3 = complex of ARP2 (ACTR2), ARPC4, ARPC2, ARP3 (ACTR3), ARPC3, ARPC1A, ARPC1B
  ARP2/3/WASP = complex of WASP (WASL) {active}, ARP3 (ACTR3), ARPC1A, ARPC1B, ARP2 (ACTR2), ARPC4, ARPC2, ARPC3
Leads to: lamellipodium assembly

(3) Complex assembly
RAC1 {active} + WAVE1-3/Nap/PIR/Abl2/HSPC => RAC1/PIR/Abl2/Nap + WAVE1-3/HSPC
Where:
  WAVE1-3/Nap/PIR/Abl2/HSPC = complex of ABL2, WAVE1-3, 20S alpha-7 (PSMA7), Nap (NCKAP1), PIR
  WAVE1-3 = any of WAVE1-3 (WASF2)
  RAC1/PIR/Abl2/Nap = complex of ABL2, RAC1 {active}, Nap (NCKAP1), PIR
  WAVE1-3/HSPC = complex of WAVE1-3, 20S alpha-7 (PSMA7)
Leads to: step 5

(4) Complex assembly
WAVE1-3/Nap/PIR/Abl2/HSPC + NCK (NCK1) {active} => NCK/PIR/Abl2/Nap + WAVE1-3/HSPC
Where:
  NCK/PIR/Abl2/Nap = complex of ABL2, NCK (NCK1) {active}, Nap (NCKAP1), PIR
Leads to: step 5

(5) Complex assembly
ARP2/3 + WAVE1-3/HSPC => ARP2/3/WAVE1-3/HSPC
Where:
  ARP2/3/WAVE1-3/HSPC = complex of WAVE1-3, ARP3 (ACTR3), 20S alpha-7 (PSMA7), ARPC1A, ARPC1B, ARP2 (ACTR2), ARPC4, ARPC2, ARPC3
Leads to: lamellipodium assembly

Participating genes (16): ABL2, ACTR2, ACTR3, ARPC1A, ARPC1B, ARPC2, ARPC3, ARPC4, CDC42, NCK1, NCKAP1, PIR, PSMA7, RAC1, WASF2, WASL